Organism: Homo sapiens
Source: CORUM
Cell line: RIVA, U2932 and OCI-LY1 cells
Purification: western blot
Reference: PMID 31601689

Subunits (2):
- BCL2 (BCL2 apoptosis regulator): Apoptosis regulator Bcl-2
- BAX (BCL2 associated X, apoptosis regulator): Apoptosis regulator BAX

Complex: BAX-BCL2 complex
The pro-apoptotic proteins BIM and BAX interact with the specific anti-apoptotic BCL2 protein. Treatment with ABT-199 (venetoclax) displaced BAX and BIM from BCL-2, subsequently leading to BAK activation and apoptosis (PMID: 31601689).
Synonyms: BCL2-BCL2L4 complex
Functions: regulation of apoptotic process
Drugs: The BCL-2-specific inhibitor, ABT-199 (venetoclax) has exhibited remarkable clinical activity in nearly all cases of chronic lymphocytic leukemia. In contrast, responses are usually much less in diffuse large B-cell lymphoma (DLBCL), despite high level expression of BCL-2 in over 40% of cases, indicating that co-expression of related anti-apoptotic BCL-2 family proteins may limit the activity of ABT-199 (PMID: 31601689). Venetoclax spares platelets but retains the ability to promote apoptosis in malignant cells dependent on BCL2. It competes with pro-apoptotic BH3 motifs for BCL2 binding, releasing pro-apoptotic proteins and allowing apoptosis in cells primed for death. It is among the first approved small molecule cancer therapeutics that directly blocks a protein-protein interaction (PMID: 31160589).
